Pathway figure: CNTF pathway genes upregulated (red) or downregulated (green) by exposure of primary human keratinocytes to TSST-1 (100 μg/ml) or SEB (100 μg/ml) in triplicate assays for 6 h exposure time
Paper: Human Keratinocyte Response to Superantigens. Patrick M. Schlievert, et al. mSphere. 2020 Sep-Oct;5(5):e00803-20. PMC7568652, F4
Automatic matches of the figure's words to Homo sapiens gene names (unchecked): CNTF, CNTFR, LIFR, GRB2, MTOR

Caption: CNTF pathway genes upregulated (red) or downregulated (green) by exposure of primary human keratinocytes to TSST-1 (100 μg/ml) or SEB (100 μg/ml) in triplicate assays for 6 h exposure time.
